Pathway: lactose degradation
Organism: Staphylococcus aureus (strain N315)

Class: Carbohydrate metabolism

Sub-pathway: D-galactose 6-phosphate and beta-D-glucose from lactose 6-phosphate
Step 1 of 1: 6-phospho-beta-galactosidase, gene lacG (SA1991), UniProt P67768, EC 3.2.1.85
  a 6-phospho-beta-D-galactoside + H2O = D-galactose 6-phosphate + an alcohol [RHEA:24568]
  Evidence for the pathway: by sequence model
